primary alcohol:cytochrome cL oxidoreductase
KEGG reaction R10713

Equation:
Primary alcohol + 2 Ferricytochrome cL <=> Aldehyde + 2 Ferrocytochrome cL + 2 H+

Compounds:
  Aldehyde (C00071, CHOR)
  H+ (C00080, H)
  Primary alcohol (C00226, CH3OR)
  Ferricytochrome cL (C18233)
  Ferrocytochrome cL (C18234)

Substrate-product pairs:
  Aldehyde / Primary alcohol (RC00050)

Enzymes:
  and (EC 1.1.2.7)

Orthologs:
  methanol dehydrogenase (cytochrome c) subunit 1 (mdh1, mxaF, K14028)
  methanol dehydrogenase (cytochrome c) subunit 2 (mdh2, mxaI, K14029)

Cross-references:
  RHEA: 51007
